Olanzapine
Rattus norvegicus, Comparative Toxicogenomics Database, MeSH D000077152

Olanzapine results in increased expression of mRNA:
- Comt, Maoa, Maob (PMID 15964593)
- Gria2, Gria3 (PMID 11526992)
- Pde1a, Pde8b (PMID 20222156)
- Bcl2 (PMID 15126120)
- Bdnf (PMID 12478621)
- Map2 (PMID 15079866)
- Prlr (PMID 38437955)
- Reln (PMID 19359144)
- Rgs7 (PMID 18976543)
- Sod1 (PMID 12752374)
- Ttr (PMID 15927202)

Olanzapine results in increased expression of protein:
- Mki67, Prl, Prlr (PMID 38437955)
- Agrp, Npy (PMID 21695181)
- Reln, Vldlr (PMID 19359144)
- Bax (PMID 16462815)
- Bcl2 (PMID 15126120)
- Bdnf (PMID 17442489)
- Rgs7 (PMID 19304867)

Olanzapine results in decreased expression of protein:
- Dab1, Gad1, Gad2 (PMID 19359144)
- Pomc (PMID 21695181)

Olanzapine results in decreased expression of mRNA:
- Hmgcr, Ppargc1a (PMID 23226405)
- Gad1 (PMID 14519413)
- Npy (PMID 16516965)

Olanzapine results in increased activity of protein:
- Cs (PMID 20971158)
- Jak2 (PMID 19304867)

Olanzapine results in decreased activity of protein:
- Htr2a (PMID 19304867)

Olanzapine affects the expression of mRNA:
- Pnpla2 (PMID 23226405)

Interactions in context:
- [[ABCB1A gene mutant form co-treated with ABCB1B gene mutant form] affects the susceptibility to Fluoxetine] which affects the abundance of Olanzapine (PMID 34610281)
- [[ABCB1A gene mutant form co-treated with ABCB1B gene mutant form] affects the susceptibility to Fluoxetine] which results in increased uptake of Olanzapine (PMID 34610281)
- [ABCB1A gene mutant form co-treated with ABCB1B gene mutant form] results in increased abundance of and results in decreased uptake of Olanzapine (PMID 34610281)
- [Olanzapine co-treated with 1-(carboxymethylthio)tetradecane] results in increased activity of ACOX1 protein (PMID 23226405)
- [Olanzapine co-treated with 1-(carboxymethylthio)tetradecane] results in increased expression of ACOX1 mRNA (PMID 23226405)
- APOC3 gene polymorphism affects the susceptibility to Olanzapine (PMID 17726453)
- Olanzapine inhibits the reaction [APP protein modified form affects the activity of CAT protein] (PMID 15948179)
- Olanzapine inhibits the reaction [APP protein modified form results in increased abundance of Reactive Oxygen Species] (PMID 15948179)
- Olanzapine inhibits the reaction [Methamphetamine results in decreased expression of BCL2 protein] (PMID 15276877)
- Olanzapine results in decreased expression of and results in decreased phosphorylation of CAMK2A protein (PMID 18061412)
- [Olanzapine co-treated with 1-(carboxymethylthio)tetradecane] results in decreased expression of CPT2 mRNA (PMID 23226405)
- [Olanzapine co-treated with 1-(carboxymethylthio)tetradecane] results in increased activity of CPT2 protein (PMID 23226405)
- [Olanzapine co-treated with 1-(carboxymethylthio)tetradecane] results in increased expression of CPT2 mRNA (PMID 23226405)
- [Fluoxetine co-treated with Olanzapine] results in decreased phosphorylation of CREB1 protein (PMID 14556240)
- [Olanzapine co-treated with Fluoxetine] results in increased activity of CS protein (PMID 20971158)
- Olanzapine promotes the reaction [Dopamine binds to DRD2 protein] (PMID 15716360)
- [Fluoxetine co-treated with Olanzapine] results in increased expression of FGF2 mRNA (PMID 15158429)
- [Fluoxetine co-treated with Olanzapine] results in decreased expression of FOS protein (PMID 14556240)
- Olanzapine inhibits the reaction [2,3,4,5-Tetrahydro-7,8-dihydroxy-1-phenyl-1H-3-benzazepine results in increased expression of FOSL1 protein] (PMID 11425506)
- 1-(carboxymethylthio)tetradecane promotes the reaction [Olanzapine results in decreased expression of HMGCR mRNA] (PMID 23226405)
- Olanzapine promotes the reaction [1-(carboxymethylthio)tetradecane results in decreased expression of HMGCR mRNA] (PMID 23226405)
- [alpha-cyano-(3,4-dihydroxy)-N-benzylcinnamide results in decreased activity of JAK2 protein] inhibits the reaction [Olanzapine results in decreased activity of HTR2A protein] (PMID 19304867)
- Olanzapine binds to and results in decreased activity of HTR2A protein (PMID 18976543)
- [Olanzapine binds to and results in decreased activity of HTR2A protein] which results in increased phosphorylation of JAK2 protein (PMID 18976543)
- [[Olanzapine binds to and results in decreased activity of HTR2A protein] which results in increased phosphorylation of JAK2 protein] which results in increased expression of RGS7 protein (PMID 18976543)
- [alpha-cyano-(3,4-dihydroxy)-N-benzylcinnamide results in decreased activity of JAK2 protein] inhibits the reaction [Olanzapine results in increased expression of RGS7 mRNA] (PMID 19304867)
- [alpha-cyano-(3,4-dihydroxy)-N-benzylcinnamide results in decreased activity of JAK2 protein] inhibits the reaction [Olanzapine results in increased expression of RGS7 protein] (PMID 19304867)
- [Olanzapine co-treated with 1-(carboxymethylthio)tetradecane] results in decreased expression of PPARGC1A mRNA (PMID 23226405)
- Olanzapine promotes the reaction [1-(carboxymethylthio)tetradecane results in decreased expression of PPARGC1A mRNA] (PMID 23226405)
- Bromocriptine inhibits the reaction [Olanzapine results in increased expression of PRL protein] (PMID 38437955)
- Olanzapine promotes the reaction [STAT3 protein binds to RGS7 promoter] (PMID 18976543)
- Olanzapine promotes the reaction [[STAT3 protein binds to RGS7 promoter] which results in increased expression of RGS7 mRNA] (PMID 18976543, 18976543)
- Olanzapine inhibits the reaction [1-Methyl-4-phenylpyridinium results in increased expression of SOD1 mRNA] (PMID 12752374)
- Olanzapine inhibits the reaction [Haloperidol results in decreased expression of SOD1 protein] (PMID 16564057)
- Olanzapine inhibits the reaction [Hydrogen Peroxide results in decreased expression of SOD1 mRNA] (PMID 12868070)
- [Olanzapine co-treated with 1-(carboxymethylthio)tetradecane] results in decreased expression of SREBF2 mRNA (PMID 23226405)
- Olanzapine inhibits the reaction [Methamphetamine results in decreased expression of TH protein] (PMID 15276877)
- [Olanzapine co-treated with 1-(carboxymethylthio)tetradecane] results in decreased expression of UCP1 mRNA (PMID 23226405)

Effects on cell and tissue processes:
- Olanzapine inhibits the reaction [APP protein modified form results in increased apoptotic process], in PC12 Cells (PMID 15948179)
- Olanzapine results in increased cell population proliferation, in Lateral Ventricles (PMID 16405875)
- Olanzapine results in increased cell population proliferation, in Prefrontal Cortex (PMID 16405875)
- Olanzapine results in increased cell population proliferation, in Mammary Glands, Animal (PMID 38437955)
- [Olanzapine results in increased cell population proliferation] which results in increased expression of MKI67 protein, in Mammary Glands, Animal (PMID 38437955)
- Olanzapine affects chemical synaptic transmission, in Prefrontal Cortex, Pyramidal Cells (PMID 12619040)
- Olanzapine results in decreased locomotion involved in locomotory behavior (PMID 38437955)
- Aripiprazole inhibits the reaction [Olanzapine results in increased mammary gland development], in Mammary Glands, Animal (PMID 38437955)
- Bromocriptine inhibits the reaction [Olanzapine results in increased mammary gland development], in Mammary Glands, Animal (PMID 38437955)
- Olanzapine results in increased mammary gland development, in Mammary Glands, Animal (PMID 38437955)
- Olanzapine results in increased negative regulation of testosterone secretion, in Plasma (PMID 21780154)
- Olanzapine results in increased positive regulation of apoptotic process, in Testis, Germ Cells (PMID 21780154)
- [Lisdexamfetamine Dimesylate co-treated with Olanzapine] results in increased positive regulation of dopamine secretion, in Prefrontal Cortex (PMID 26384654)
- [Lisdexamfetamine Dimesylate co-treated with Olanzapine] results in increased positive regulation of dopamine secretion, in Nucleus Accumbens (PMID 26384654)
- Olanzapine results in decreased positive regulation of organ growth, in Testis (PMID 21780154)
- Olanzapine results in decreased positive regulation of organ growth, in Epididymis (PMID 21780154)
- Olanzapine results in decreased positive regulation of organ growth, in Prostate (PMID 21780154)
- Olanzapine inhibits the reaction [APP protein modified form results in decreased regulation of mitochondrial membrane potential], in PC12 Cells (PMID 15948179)
- Olanzapine inhibits the reaction [APP protein modified form results in increased response to oxidative stress], in PC12 Cells (PMID 15948179)
- Olanzapine results in decreased spermatogenesis, in Testis (PMID 21780154)
- [Fluoxetine results in decreased xenobiotic transmembrane transport] which results in decreased uptake of Olanzapine, in Brain, Nerve Tissue (PMID 34610281)
- [Fluoxetine results in decreased xenobiotic transmembrane transport] which results in decreased uptake of Olanzapine, in Liver, Tissues (PMID 34610281)
- [Fluoxetine results in decreased xenobiotic transmembrane transport] which results in decreased uptake of Olanzapine, in Kidney, Tissues (PMID 34610281)
- [Fluoxetine results in decreased xenobiotic transmembrane transport] which results in decreased uptake of Olanzapine, in Duodenum, Tissues (PMID 34610281)
- [Fluoxetine results in decreased xenobiotic transmembrane transport] which results in decreased uptake of Olanzapine, in Jejunum, Tissues (PMID 34610281)
- [Fluoxetine results in decreased xenobiotic transmembrane transport] which results in decreased uptake of Olanzapine, in Ileum, Tissues (PMID 34610281)
- [Fluoxetine results in decreased xenobiotic transmembrane transport] which results in increased abundance of Olanzapine, in Plasma (PMID 34610281)
- [Fluoxetine results in decreased xenobiotic transmembrane transport] which results in increased abundance of Olanzapine, in Brain (PMID 34610281)
- [Fluoxetine results in decreased xenobiotic transmembrane transport] which results in increased abundance of Olanzapine, in Liver (PMID 34610281)
- [Fluoxetine results in decreased xenobiotic transmembrane transport] which results in increased abundance of Olanzapine, in Kidney (PMID 34610281)
- [Fluoxetine results in decreased xenobiotic transmembrane transport] which results in increased abundance of Olanzapine, in Ileum (PMID 34610281)
- Olanzapine results in decreased xenobiotic transmembrane transport, in Plasma (PMID 34610281)
- [Olanzapine results in decreased xenobiotic transmembrane transport] which results in increased abundance of Fluoxetine, in Plasma (PMID 34610281)
